Pathway figure: CyaA toxin of B.pertussis inhibits the TRIF-dependent signaling pathways in human monocyte derived dendritic cells (MDDC)
Paper: Invasion of Dendritic Cells, Macrophages and Neutrophils by the Bordetella Adenylate Cyclase Toxin: A Subversive Move to Fool Host Immunity. Giorgio Fedele, et al. Toxins (Basel). 2017 Oct;9(10):293. PMC5666340, F4
Text mining of the figure suggests these Homo sapiens genes: TLR4, TLR2, MYD88, TIRAP, TRAF6, IRF3, STAT1

Caption: The CyaA toxin of B.pertussis inhibits the TRIF-dependent signaling pathways in human monocyte derived dendritic cells (MDDC). B. pertussis triggers TLR2 and TLR4 signaling in MDDC. In normal conditions, the MyD88-dependent signaling pathway downstream of TLR2 and TLR4 leads to the transcription of pro- and anti-inflammatory cytokines, including the p40 subunit of IL-12p70, while the TRIF-dependent signaling pathway downstream of TLR4 leads to the phosphorylation of interferon regulatory factor (IRF)3 and thereafter to the transcription of IFNβ and, through STAT1 phosphorylation, of IFN-inducible genes, including IRF1 and IRF8. A second wave of gene transcription is then activated, including the p35 subunit of IL-12p70 [,,]. Upon encounter with B. pertussis, cellular intoxication with CyaA blocks the TRIF-dependent pathway in MDDC by inhibiting IRF3 phosphorylation and IFN-β, IRF-1, and IRF-8 expression [,].
